Fatty Acids, Nonesterified
organism not stated, Comparative Toxicogenomics Database, MeSH D005230

Interactions in context:
- Fatty Acids, Nonesterified affects the reaction [GHRH protein results in increased secretion of GH1 protein] (PMID 8923850)
- INS protein results in decreased abundance of Fatty Acids, Nonesterified (PMID 2656157)
